Text mining of the figure suggests these Homo sapiens genes: SOD1, ADCYAP1, MZB1, PRKAR1A, PRKAR1B, PRKAR2A, PRKAR2B, PRKACA, PRKACB, PRKACG, MAPK1, MAPK3, MAPK11, MAPK12, MAPK13, MAPK14, MAPK8, MAPK9, MAPK10, EPHB2, GTF2H1, SQSTM1, KHDRBS1, NUP62, DCTN4, MAP1LC3A

Caption: PACAP binds to the PAC1 receptor and activates cAMP-dependent signaling, including the MAPK/ERK pathway, which regulates autophagy under stress conditions. This controlled autophagy promotes the clearance of misfolded proteins and enhances cell survival in neurodegenerative models [79]
Paper: Neuropeptides in the Management of Alzheimer’s Disease: From Pathophysiology to Therapeutic Opportunities. Shraddha Tiwari, et al. Int J Mol Sci. 2026 Apr;27(7). PMC13073722, F3
Pathway figure: PACAP binds to the PAC1 receptor and activates cAMP-dependent signaling, including the MAPK/ERK pathway, which regulates autophagy under stress conditions
